BioModels MODEL1009150000: Gille2010_HepatoNet1_Metabolic_Network (part 7 of 11)

Publication: PMID 20823849

This is the genome-scale metabolic network of a hepatocyte described in the article:
HepatoNet1: a comprehensive metabolic reconstruction of the human hepatocyte for the analysis of liver physiology.
Gille C, Bölling C, Hoppe A, Bulik S, Hoffmann S, Hübner K, Karlstädt A, Ganeshan R, König M, Rother K, Weidlich M, Behre J and Holzhütter HG. Mol Syst Biol. 2010 Sep 7;6:411.; PmID: 20823849 , DOI: 10.1038/msb.2010.62
Abstract:
We present HepatoNet1, the first reconstruction of a comprehensive metabolic network of the human hepatocyte that is shown to accomplish a large canon of known metabolic liver functions. The network comprises 777 metabolites in six intracellular and two extracellular compartments and 2539 reactions, including 1466 transport reactions. It is based on the manual evaluation of >1500 original scientific research publications to warrant a high-quality evidence-based model. The final network is the result of an iterative process of data compilation and rigorous computational testing of network functionality by means of constraint-based modeling techniques. Taking the hepatic detoxification of ammonia as an example, we show how the availability of nutrients and oxygen may modulate the interplay of various metabolic pathways to allow an efficient response of the liver to perturbations of the homeostasis of blood compounds.
This model was taken from the supplementary materials of the article. Only the notes and the compartment names were slightly altered.

1104. r1104: 42 Alanine(c) + 44 Arginine(c) + 26 Cysteine(c) + 49 Glycine(c) + 13 Histidine(c) + 22 Isoleucine(c) + 51 Leucine(c) + 9 Methionine(c) + 21 Phenylalanine(c) + 33 Proline(c) + 38 Serine(c) + 36 Threonine(c) + 14 Tryptophan(c) + 21 Tyrosine(c) + 37 Valine(c) + 26 Glutamine(c) + 51 Glutamate(c) + 2488 ATP(c) + 2488 H2O(c) + 25 Asparagine(c) + 35 Aspartate(c) + 29 Lysine(c) => Prothrombin(c) + 622 AMP(c) + 622 PPi(c) + 1866 ADP(c) + 1866 Pi(c)
1105. r1105: 61 Alanine(c) + 27 Arginine(c) + 40 Cysteine(c) + 52 Glycine(c) + 19 Histidine(c) + 15 Isoleucine(c) + 65 Leucine(c) + 10 Methionine(c) + 28 Phenylalanine(c) + 32 Proline(c) + 41 Serine(c) + 30 Threonine(c) + 8 Tryptophan(c) + 26 Tyrosine(c) + 48 Valine(c) + 17 Glutamine(c) + 42 Glutamate(c) + 2792 ATP(c) + 2792 H2O(c) + 34 Asparagine(c) + 45 Aspartate(c) + 58 Lysine(c) => ApoTransferin(c) + 698 AMP(c) + 698 PPi(c) + 2094 ADP(c) + 2094 Pi(c)
1106. r1106: Riboflavin(s) <=> Riboflavin(c)
1107. r1107: ATP(c) + FMN(c) => PPi(c) + FAD(c)
1108. r1108: H2O(c) + Pyridoxal-P(c) => Pyridoxal(c) + Pi(c)
1109. r1109: Citrate(m) <=> Acetate(m) + OAA(m)
1110. r1110: ATP(c) + H2O(c) + Na+(c) + K+(s) => ADP(c) + Pi(c) + Na+(s) + K+(c)
1111. r1111: Methanol(s) <=> Methanol(c)
1112. r1112: 39 Alanine(c) + 34 Arginine(c) + 2 Cysteine(c) + 32 Glutamine(c) + 40 Glutamate(c) + 18 Glycine(c) + 2 Histidine(c) + 2 Isoleucine(c) + 41 Leucine(c) + 8 Methionine(c) + 4 Phenylalanine(c) + 8 Proline(c) + 14 Serine(c) + 12 Threonine(c) + 8 Tryptophan(c) + 4 Tyrosine(c) + 24 Valine(c) + 1268 ATP(c) + 1268 H2O(c) + Asparagine(c) + 11 Aspartate(c) + 13 Lysine(c) => ApoE(c) + 317 AMP(c) + 317 PPi(c) + 951 ADP(c) + 951 Pi(c)
1113. r1113: 23 Alanine(c) + 17 Arginine(c) + 19 Glutamine(c) + 30 Glutamate(c) + 11 Glycine(c) + 6 Histidine(c) + 41 Leucine(c) + 4 Methionine(c) + 8 Phenylalanine(c) + 10 Proline(c) + 16 Serine(c) + 12 Threonine(c) + 5 Tryptophan(c) + 7 Tyrosine(c) + 15 Valine(c) + 1068 ATP(c) + 1068 H2O(c) + 5 Asparagine(c) + 16 Aspartate(c) + 22 Lysine(c) => ApoA1(c) + 267 AMP(c) + 267 PPi(c) + 801 ADP(c) + 801 Pi(c)
1114. r1114: AKG(m) + CoA(m) + NAD+(m) <=> NADH(m) + CO2(m) + Succinyl-CoA(m)
1115. r1115: ATP(c) + Uridine(c) <=> ADP(c) + UMP(c)
1116. r1116: ATP(c) <=> ATP(s)
1117. r1117: dTMP(c) <=> dTMP(m)
1118. r1118: Alanine(c) + Na+(c) <=> Alanine(s) + Na+(s)
1119. r1119: Glutamine(c) + Na+(c) <=> Glutamine(s) + Na+(s)
1120. r1120: Na+(c) + Asparagine(c) <=> Na+(s) + Asparagine(s)
1121. r1121: Valine(c) + Na+(c) <=> Valine(s) + Na+(s)
1122. r1122: Leucine(c) + Na+(c) <=> Leucine(s) + Na+(s)
1123. r1123: Isoleucine(c) + Na+(c) <=> Isoleucine(s) + Na+(s)
1124. r1124: Tryptophan(c) + Na+(c) <=> Tryptophan(s) + Na+(s)
1125. r1125: Tyrosine(s) + Na+(s) => Tyrosine(c) + Na+(c)
1126. r1126: Phenylalanine(c) + Na+(c) <=> Phenylalanine(s) + Na+(s)
1127. r1127: ApoB100(c) => ApoB100(r)
1128. r1128: ApoE(c) => ApoE(r)
1129. r1129: ApoA1(c) => ApoA1(r)
1130. r1130: ApoA1(s) => ApoA1(l)
1131. r1131: ApoC1(c) => ApoC1(r)
1132. r1132: ApoC2(c) => ApoC2(r)
1133. r1133: ApoC3(c) => ApoC3(r)
1134. r1134: 14-Demethyllanosterol(r) + 3 NADPH(r) + 3 O2(r) <=> 4 H2O(r) + 4alpha-Methylzymosterol-4-carboxylate(r) + 3 NADP+(r)
1135. r1135: 3-Keto-4-methylzymosterol(r) + NADP+(r) <=> NADPH(r) + 4alpha-Methylzymosterol(r)
1136. r1136: 4alpha-Methylzymosterol-4-carboxylate(r) + NADP+(r) <=> 3-Keto-4-methylzymosterol(r) + NADPH(r) + CO2(r)
1137. r1137: NAD+(r) + 4alpha-Methylzymosterol-4-carboxylate(r) <=> NADH(r) + CO2(r) + 3-Keto-4-methylzymosterol(r)
1138. r1138: Glycine(s) + Na+(s) => Glycine(c) + Na+(c)
1139. r1139: Proline(c) + Na+(c) <=> Proline(s) + Na+(s)
1140. r1140: Valine(l) => Valine(c)
1141. r1141: Methionine(c) + Na+(c) <=> Methionine(s) + Na+(s)
1142. r1142: Threonine(c) + Na+(c) <=> Threonine(s) + Na+(s)
1143. r1143: Na+(c) + Aspartate(c) <=> Na+(s) + Aspartate(s)
1144. r1144: Glutamate(c) + Na+(c) <=> Glutamate(s) + Na+(s)
1145. r1145: Histidine(c) + Na+(c) <=> Histidine(s) + Na+(s)
1146. r1146: 4alpha-Methylzymosterol(r) + 2 H2O(r) <=> Zymosterol(r) + CO2(r)
1147. r1147: AKG(c) + Isocitrate(m) <=> AKG(m) + Isocitrate(c)
1148. r1148: AKG(c) + Isocitrate(p) <=> AKG(p) + Isocitrate(c)
1149. r1149: Pi(c) <=> Pi(r)
1150. r1150: Pi(c) <=> Pi(l)
1151. r1151: Pi(c) <=> Pi(p)
1152. r1152: PPi(c) <=> PPi(p)
1153. r1153: PPi(c) <=> PPi(r)
1154. r1154: CoA(m) + NAD+(m) + 2-Oxobutyrate(m) <=> CO2(m) + Propanoyl-CoA(m) + NADH(m)
1155. r1155: 2-Oxobutyrate(c) + H+(PG)(c) => 2-Oxobutyrate(m) + H+(PG)(m)
1156. r1156: Uridine(c) + dUTP(c) <=> dUDP(c) + UMP(c)
1157. r1157: ATP(c) + dGMP(c) <=> ADP(c) + dGDP(c)
1158. r1158: LDL(l) => 1515 Cholesterol-ester-pool(l) + ApoB100(l) + 680 Cholesterol(l) + 110 CDP-diacylglycerol-VLDL-PI-pool(l) + 425 PC-VLDL-pool(l) + 25 2-Lysolecithin-pool(l) + 160 SM-pool(l) + 30 PE-VLDL-pool(l)
1159. r1159: CDP-choline(c) <=> CDP-choline(r)
1160. r1160: HDL(r) => HDL(s)
1161. r1161: HDL(s) => HDL(l)
1162. r1162: Sulfate(c) + 2 ATP(c) + 2 H2O(c) => Sulfate(b) + 2 ADP(c) + 2 Pi(c)
1163. r1163: Na+(s) + Glycocholate(s) => Na+(c) + Glycocholate(c)
1164. r1164: Palmitoyl-CoA(r) + Cholesterol(r) => CoA(r) + Cholesterol-ester-palm(r)
1165. r1165: (2E)-Hexadecenoyl-CoA(r) + Cholesterol(r) => CoA(r) + Cholesterol-ester-palmn(r)
1166. r1166: Stearoyl-CoA(r) + Cholesterol(r) => CoA(r) + Cholesterol-ester-stea(r)
1167. r1167: Oleoyl-CoA(r) + Cholesterol(r) => CoA(r) + Cholesterol-ester-ol(r)
1168. r1168: Cholesterol(r) + Linoleoyl-CoA(r) => CoA(r) + Cholesterol-ester-lin(r)
1169. r1169: Linolenoyl-CoA(r) + Cholesterol(r) => CoA(r) + Cholesterol-ester-ala(r)
1170. r1170: gamma-Linolenoyl-CoA(r) + Cholesterol(r) => CoA(r) + Cholesterol-ester-gla(r)
1171. r1171: Arachidonyl-CoA(r) + Cholesterol(r) => CoA(r) + Cholesterol-ester-arach(r)
1172. r1172: H2O(r) + Cholesterol-ester-palm(r) => Cholesterol(r) + Palmitate(r)
1173. r1173: H2O(l) + Cholesterol-ester-palm(l) => Cholesterol(l) + Palmitate(l)
1174. r1174: Cholesterol-ester-palmn(r) + H2O(r) => Cholesterol(r) + Palmitolate(r)
1175. r1175: H2O(r) + Cholesterol-ester-stea(r) => Cholesterol(r) + Stearate(r)
1176. r1176: H2O(l) + Cholesterol-ester-stea(l) => Cholesterol(l) + Stearate(l)
1177. r1177: Cholesterol-ester-ol(r) + H2O(r) => Cholesterol(r) + Oleate(r)
1178. r1178: Cholesterol-ester-ol(l) + H2O(l) => Cholesterol(l) + Oleate(l)
1179. r1179: Cholesterol-ester-lin(r) + H2O(r) => Cholesterol(r) + Linoleate(r)
1180. r1180: Cholesterol-ester-lin(l) + H2O(l) => Cholesterol(l) + Linoleate(l)
1181. r1181: H2O(r) + Cholesterol-ester-ala(r) => Cholesterol(r) + Linolenate(r)
1182. r1182: Cholesterol-ester-gla(r) + H2O(r) => Cholesterol(r) + gamma-Linolenate(r)
1183. r1183: H2O(r) + Cholesterol-ester-arach(r) => Cholesterol(r) + Arachidonate(r)
1184. r1184: H2O(l) + Cholesterol-ester-arach(l) => Cholesterol(l) + Arachidonate(l)
1185. r1185: Palmitoyl-CoA(c) + sn-Glycerol-3P(c) => CoA(c) + 1-Acylglycerol-3P-palm(c)
1186. r1186: (2E)-Hexadecenoyl-CoA(c) + sn-Glycerol-3P(c) => 1-Acylglycerol-3P-palmn(c) + CoA(c)
1187. r1187: Stearoyl-CoA(c) + sn-Glycerol-3P(c) => CoA(c) + 1-Acylglycerol-3P-stea(c)
1188. r1188: Oleoyl-CoA(c) + sn-Glycerol-3P(c) => 1-Acylglycerol-3P-ol(c) + CoA(c)
1189. r1189: Linoleoyl-CoA(c) + sn-Glycerol-3P(c) => 1-Acylglycerol-3P-lin(c) + CoA(c)
1190. r1190: Arachidonyl-CoA(c) + sn-Glycerol-3P(c) => 1-Acylglycerol-3P-arach(c) + CoA(c)
1191. r1191: PE-VLDL-pool(c) + Serine(c) <=> PS-VLDL-pool(c) + Ethanolamine(c)
1192. r1192: 2050 Cholesterol-ester-ol(r) + 4880 Cholesterol-ester-lin(r) + 1420 Cholesterol-ester-palm(r) + 280 Cholesterol-ester-stea(r) + 542 Cholesterol-ester-arach(r) <=> 9172 Cholesterol-ester-pool(r)
1193. r1193: 2050 Cholesterol-ester-ol(l) + 4880 Cholesterol-ester-lin(l) + 1420 Cholesterol-ester-palm(l) + 280 Cholesterol-ester-stea(l) + 542 Cholesterol-ester-arach(l) <=> 9172 Cholesterol-ester-pool(l)
1194. r1194: 1,2-Diacylglycerol-VLDL-PE-pool(c) + CDP-ethanolamine(c) => PE-VLDL-pool(c) + CMP(c)
1195. r1195: 1,2-Diacylglycerol-VLDL-PS-pool(c) + CDP-ethanolamine(c) => PE-PS-VLDL-pool(c) + CMP(c)
1196. r1196: CDP-diacylglycerol-VLDL-PI-pool(r) + Inositol(r) => PI-pool(r) + CMP(r)
1197. r1197: CDP-diacylglycerol-VLDL-PI-pool(c) + Inositol(c) <=> PI-pool(c) + CMP(c)
1198. r1198: 1220 1-Acylglycerol-3P-ol(c) + 741 1-Acylglycerol-3P-lin(c) + 24 1-Acylglycerol-3P-arach(c) + 6440 1-Acylglycerol-3P-palm(c) + 823 1-Acylglycerol-3P-stea(c) => 9248 1-Acylglycerol-3P-VLDL-TG1-pool(c)
1199. r1199: 1170 1-Acylglycerol-3P-ol(c) + 2350 1-Acylglycerol-3P-lin(c) + 726 1-Acylglycerol-3P-arach(c) + 3010 1-Acylglycerol-3P-palm(c) + 1300 1-Acylglycerol-3P-stea(c) => 8556 1-Acylglycerol-3P-VLDL-PC-pool(c)
1200. r1200: 628 1-Acylglycerol-3P-ol(c) + 1330 1-Acylglycerol-3P-lin(c) + 2220 1-Acylglycerol-3P-arach(c) + 1260 1-Acylglycerol-3P-palm(c) + 2010 1-Acylglycerol-3P-stea(c) => 7448 1-Acylglycerol-3P-VLDL-PE-pool(c)
1201. r1201: 332 1-Acylglycerol-3P-ol(c) + 181 1-Acylglycerol-3P-lin(c) + 2050 1-Acylglycerol-3P-arach(c) + 345 1-Acylglycerol-3P-palm(c) + 4820 1-Acylglycerol-3P-stea(c) => 7728 1-Acylglycerol-3P-VLDL-PS-pool(c)
1202. r1202: 1360 1-Acylglycerol-3P-ol(c) + 694 1-Acylglycerol-3P-lin(c) + 2170 1-Acylglycerol-3P-arach(c) + 694 1-Acylglycerol-3P-palm(c) + 3640 1-Acylglycerol-3P-stea(c) => 8558 1-Acylglycerol-3P-VLDL-PI-pool(c)
1203. r1203: 656 1-Acylglycerol-3P-ol(c) + 270 1-Acylglycerol-3P-lin(c) + 147 1-Acylglycerol-3P-arach(c) + 6260 1-Acylglycerol-3P-palm(c) + 1490 1-Acylglycerol-3P-stea(c) => 8823 1-Acylglycerol-3P-VLDL-SM-pool(c)
1204. r1204: 1200 Palmitoyl-CoA(c) + 384 Stearoyl-CoA(c) + 4260 Oleoyl-CoA(c) + 521 Arachidonyl-CoA(c) + 2810 Linoleoyl-CoA(c) => 9175 Acyl-CoA-VLDL-TG2-pool(c)
1205. r1205: 849 Palmitoyl-CoA(c) + 584 Stearoyl-CoA(c) + 4570 Oleoyl-CoA(c) + 264 Arachidonyl-CoA(c) + 2780 Linoleoyl-CoA(c) => 9047 Acyl-CoA-VLDL-TG3-pool(c)
1206. r1206: 3010 Palmitoyl-CoA(c) + 1300 Stearoyl-CoA(c) + 1170 Oleoyl-CoA(c) + 726 Arachidonyl-CoA(c) + 2350 Linoleoyl-CoA(c) => 8556 Acyl-CoA-VLDL-PC-pool(c)
1207. r1207: 1260 Palmitoyl-CoA(c) + 2010 Stearoyl-CoA(c) + 628 Oleoyl-CoA(c) + 2220 Arachidonyl-CoA(c) + 1330 Linoleoyl-CoA(c) => 7448 Acyl-CoA-VLDL-PE-pool(c)
1208. r1208: 345 Palmitoyl-CoA(c) + 4820 Stearoyl-CoA(c) + 332 Oleoyl-CoA(c) + 2050 Arachidonyl-CoA(c) + 181 Linoleoyl-CoA(c) => 7728 Acyl-CoA-VLDL-PS-pool(c)
1209. r1209: 694 Palmitoyl-CoA(c) + 3640 Stearoyl-CoA(c) + 1360 Oleoyl-CoA(c) + 2170 Arachidonyl-CoA(c) + 694 Linoleoyl-CoA(c) => 8558 Acyl-CoA-VLDL-PI-pool(c)
1210. r1210: 6260 Palmitoyl-CoA(c) + 1490 Stearoyl-CoA(c) + 656 Oleoyl-CoA(c) + 147 Arachidonyl-CoA(c) + 270 Linoleoyl-CoA(c) <=> 8823 Acyl-CoA-VLDL-SM-pool(c)
1211. r1211: Phosphatidate-VLDL-TG-pool(c) + CoA(c) <=> Acyl-CoA-VLDL-TG2-pool(c) + 1-Acylglycerol-3P-VLDL-TG1-pool(c)
1212. r1212: Phosphatidate-VLDL-PC-pool(c) + CoA(c) <=> Acyl-CoA-VLDL-PC-pool(c) + 1-Acylglycerol-3P-VLDL-PC-pool(c)
1213. r1213: Phosphatidate-VLDL-PE-pool(c) + CoA(c) <=> Acyl-CoA-VLDL-PE-pool(c) + 1-Acylglycerol-3P-VLDL-PE-pool(c)
1214. r1214: Phosphatidate-VLDL-PS-pool(c) + CoA(c) <=> Acyl-CoA-VLDL-PS-pool(c) + 1-Acylglycerol-3P-VLDL-PS-pool(c)
1215. r1215: Phosphatidate-VLDL-PI-pool(c) + CoA(c) <=> 1-Acylglycerol-3P-VLDL-PI-pool(c) + Acyl-CoA-VLDL-PI-pool(c)
1216. r1216: CoA(c) + Phosphatidate-VLDL-SM-pool(c) <=> Acyl-CoA-VLDL-SM-pool(c) + 1-Acylglycerol-3P-VLDL-SM-pool(c)
1217. r1217: Phosphatidate-VLDL-TG-pool(c) + H2O(c) => 1,2-Diacylglycerol-VLDL-TG-pool(c) + Pi(c)
1218. r1218: Phosphatidate-VLDL-PC-pool(c) + H2O(c) => 1,2-Diacylglycerol-VLDL-PC-pool(c) + Pi(c)
1219. r1219: Phosphatidate-VLDL-PE-pool(c) + H2O(c) => 1,2-Diacylglycerol-VLDL-PE-pool(c) + Pi(c)
1220. r1220: Phosphatidate-VLDL-PS-pool(c) + H2O(c) => 1,2-Diacylglycerol-VLDL-PS-pool(c) + Pi(c)
1221. r1221: Phosphatidate-VLDL-PI-pool(c) + H2O(c) => 1,2-Diacylglycerol-VLDL-PI-pool(c) + Pi(c)
1222. r1222: H2O(c) + Phosphatidate-VLDL-SM-pool(c) => Pi(c) + 1,2-Diacylglycerol-VLDL-SM-pool(c)
1223. r1223: Triacylglycerol-VLDL-pool(c) + CoA(c) <=> Acyl-CoA-VLDL-TG3-pool(c) + 1,2-Diacylglycerol-VLDL-TG-pool(c)
1224. r1224: Triacylglycerol-VLDL-pool(c) + H2O(c) => Fatty-acid-VLDL-TG3-pool(c) + 1,2-Diacylglycerol-VLDL-TG-pool(c)
1225. r1225: H2O(c) + 1,2-Diacylglycerol-VLDL-TG-pool(c) => 1-Acylglycerol-VLDL-TG1-pool(c) + Fatty-acid-VLDL-TG2-pool(c)
1226. r1226: H2O(c) + 1,2-Diacylglycerol-VLDL-PC-pool(c) => 1-Acylglycerol-VLDL-PC-pool(c) + Fatty-acid-VLDL-PC-pool(c)
1227. r1227: H2O(c) + 1,2-Diacylglycerol-VLDL-PE-pool(c) => 1-Acylglycerol-VLDL-PE-pool(c) + Fatty-acid-VLDL-PE-pool(c)
1228. r1228: H2O(c) + 1,2-Diacylglycerol-VLDL-PS-pool(c) => 1-Acylglycerol-VLDL-PS-pool(c) + Fatty-acid-VLDL-PS-pool(c)
1229. r1229: H2O(c) + 1,2-Diacylglycerol-VLDL-PI-pool(c) => 1-Acylglycerol-VLDL-PI-pool(c) + Fatty-acid-VLDL-PI-pool(c)
1230. r1230: H2O(c) + 1,2-Diacylglycerol-VLDL-SM-pool(c) => 1-Acylglycerol-VLDL-SM-pool(c) + Fatty-acid-VLDL-SM-pool(c)
1231. r1231: 1-Acylglycerol-VLDL-TG1-pool(c) + H2O(c) => Fatty-acid-VLDL-TG1-pool(c) + Glycerol(c)
1232. r1232: 1-Acylglycerol-VLDL-PC-pool(c) + H2O(c) => Glycerol(c) + Fatty-acid-VLDL-PC-pool(c)
1233. r1233: 1-Acylglycerol-VLDL-PE-pool(c) + H2O(c) => Glycerol(c) + Fatty-acid-VLDL-PE-pool(c)
1234. r1234: 1-Acylglycerol-VLDL-PS-pool(c) + H2O(c) => Fatty-acid-VLDL-PS-pool(c) + Glycerol(c)
1235. r1235: 1-Acylglycerol-VLDL-PI-pool(c) + H2O(c) => Fatty-acid-VLDL-PI-pool(c) + Glycerol(c)
1236. r1236: 1-Acylglycerol-VLDL-SM-pool(c) + H2O(c) => Fatty-acid-VLDL-SM-pool(c) + Glycerol(c)
1237. r1237: CDP-choline(c) + 1,2-Diacylglycerol-VLDL-PC-pool(c) => PC-VLDL-pool(c) + CMP(c)
1238. r1238: Phosphatidate-VLDL-PI-pool(c) + CTP(c) <=> CDP-diacylglycerol-VLDL-PI-pool(c) + PPi(c)
1239. r1239: Sphingosine(c) + Acyl-CoA-VLDL-SM-pool(c) <=> CoA(c) + Ceramide-pool(c)
1240. r1240: Ceramide-pool(c) <=> Ceramide-pool(r)
1241. r1241: 6440 Palmitate(c) + 823 Stearate(c) + 741 Linoleate(c) + 24 Arachidonate(c) + 1220 Oleate(c) <=> 9248 Fatty-acid-VLDL-TG1-pool(c)
1242. r1242: 1200 Palmitate(c) + 384 Stearate(c) + 2810 Linoleate(c) + 521 Arachidonate(c) + 4260 Oleate(c) <=> 9175 Fatty-acid-VLDL-TG2-pool(c)
1243. r1243: 849 Palmitate(c) + 584 Stearate(c) + 2780 Linoleate(c) + 264 Arachidonate(c) + 4570 Oleate(c) <=> 9047 Fatty-acid-VLDL-TG3-pool(c)
1244. r1244: 3010 Palmitate(r) + 1300 Stearate(r) + 2350 Linoleate(r) + 726 Arachidonate(r) + 1170 Oleate(r) <=> 8556 Fatty-acid-VLDL-PC-pool(r)
1245. r1245: 3010 Palmitate(c) + 1300 Stearate(c) + 2350 Linoleate(c) + 726 Arachidonate(c) + 1170 Oleate(c) <=> 8556 Fatty-acid-VLDL-PC-pool(c)
1246. r1246: 3010 Palmitate(l) + 1300 Stearate(l) + 2350 Linoleate(l) + 726 Arachidonate(l) + 1170 Oleate(l) <=> 8556 Fatty-acid-VLDL-PC-pool(l)
1247. r1247: 1260 Palmitate(c) + 2010 Stearate(c) + 1330 Linoleate(c) + 2220 Arachidonate(c) + 628 Oleate(c) <=> 7448 Fatty-acid-VLDL-PE-pool(c)
1248. r1248: 345 Palmitate(c) + 4820 Stearate(c) + 181 Linoleate(c) + 2050 Arachidonate(c) + 332 Oleate(c) <=> 7728 Fatty-acid-VLDL-PS-pool(c)
1249. r1249: 694 Palmitate(c) + 3640 Stearate(c) + 694 Linoleate(c) + 2170 Arachidonate(c) + 1360 Oleate(c) <=> 8558 Fatty-acid-VLDL-PI-pool(c)
1250. r1250: 6260 Palmitate(c) + 1490 Stearate(c) + 270 Linoleate(c) + 147 Arachidonate(c) + 656 Oleate(c) <=> 8823 Fatty-acid-VLDL-SM-pool(c)
1251. r1251: Palmitolate(r) + ATP(r) + CoA(r) => (2E)-Hexadecenoyl-CoA(r) + AMP(r) + PPi(r)
1252. r1252: Palmitolate(c) + ATP(c) + CoA(c) => (2E)-Hexadecenoyl-CoA(c) + AMP(c) + PPi(c)
1253. r1253: Stearate(r) + ATP(r) + CoA(r) => Stearoyl-CoA(r) + AMP(r) + PPi(r)
1254. r1254: Stearate(c) + ATP(c) + CoA(c) => Stearoyl-CoA(c) + AMP(c) + PPi(c)
1255. r1255: ATP(r) + CoA(r) + Oleate(r) => Oleoyl-CoA(r) + AMP(r) + PPi(r)
1256. r1256: ATP(c) + CoA(c) + Oleate(c) => Oleoyl-CoA(c) + AMP(c) + PPi(c)
1257. r1257: Linoleate(r) + ATP(r) + CoA(r) => AMP(r) + PPi(r) + Linoleoyl-CoA(r)
1258. r1258: Linoleate(c) + ATP(c) + CoA(c) => AMP(c) + PPi(c) + Linoleoyl-CoA(c)
1259. r1259: ATP(r) + CoA(r) + Linolenate(r) => Linolenoyl-CoA(r) + AMP(r) + PPi(r)
1260. r1260: gamma-Linolenate(r) + ATP(r) + CoA(r) => gamma-Linolenoyl-CoA(r) + AMP(r) + PPi(r)
1261. r1261: gamma-Linolenate(c) + ATP(c) + CoA(c) => gamma-Linolenoyl-CoA(c) + AMP(c) + PPi(c)
1262. r1262: Arachidonate(r) + ATP(r) + CoA(r) => Arachidonyl-CoA(r) + AMP(r) + PPi(r)
1263. r1263: Arachidonate(c) + ATP(c) + CoA(c) => Arachidonyl-CoA(c) + AMP(c) + PPi(c)
1264. r1264: Triacylglycerol-VLDL-pool(c) <=> Triacylglycerol-VLDL-pool(r)
1265. r1265: Triacylglycerol-VLDL-pool(l) => Triacylglycerol-VLDL-pool(r)
1266. r1266: PC-VLDL-pool(c) <=> PC-VLDL-pool(r)
1267. r1267: PC-VLDL-pool(l) => PC-VLDL-pool(r)
1268. r1268: PE-VLDL-pool(c) <=> PE-VLDL-pool(r)
1269. r1269: PE-VLDL-pool(l) => PE-VLDL-pool(r)
1270. r1270: PS-VLDL-pool(b) <=> PS-VLDL-pool(c)
1271. r1271: PS-VLDL-pool(c) <=> PS-VLDL-pool(r)
1272. r1272: PS-VLDL-pool(l) => PS-VLDL-pool(r)
1273. r1273: PI-pool(c) <=> PI-pool(r)
1274. r1274: PI-pool(l) => PI-pool(r)
1275. r1275: SM-pool(c) <=> SM-pool(r)
1276. r1276: SM-pool(l) => SM-pool(r)
1277. r1277: PC-VLDL-pool(r) + H2O(r) <=> 2-Lysolecithin-pool(r) + Fatty-acid-VLDL-PC-pool(r)
1278. r1278: PC-VLDL-pool(c) + H2O(c) <=> 2-Lysolecithin-pool(c) + Fatty-acid-VLDL-PC-pool(c)
1279. r1279: PC-VLDL-pool(l) + H2O(l) <=> 2-Lysolecithin-pool(l) + Fatty-acid-VLDL-PC-pool(l)
1280. r1280: VLDL(r) <=> 7 ApoE(r) + 10385 Triacylglycerol-VLDL-pool(r) + 2165 PC-VLDL-pool(r) + 1645 Cholesterol-ester-pool(r) + PI-pool(r) + 165 2-Lysolecithin-pool(r) + 185 PE-VLDL-pool(r) + ApoB100(r) + 500 Cholesterol(r) + 755 SM-pool(r)
1281. r1281: VLDL(l) => 7 ApoE(l) + 10385 Triacylglycerol-VLDL-pool(l) + 2165 PC-VLDL-pool(l) + 1645 Cholesterol-ester-pool(l) + PI-pool(l) + 165 2-Lysolecithin-pool(l) + 185 PE-VLDL-pool(l) + ApoB100(l) + 500 Cholesterol(l) + 755 SM-pool(l)
1282. r1282: 2-Lysolecithin-pool(c) <=> 2-Lysolecithin-pool(r)
1283. r1283: 2-Lysolecithin-pool(l) => 2-Lysolecithin-pool(r)
1284. r1284: 268 1-Acylglycerol-3P-palmn(c) + 1209 1-Acylglycerol-3P-ol(c) + 3283 1-Acylglycerol-3P-lin(c) + 564 1-Acylglycerol-3P-arach(c) + 4140 1-Acylglycerol-3P-palm(c) + 550 1-Acylglycerol-3P-stea(c) => 10014 1-Acylglycerol-3P-Bile-PC-pool(c)
1285. r1285: 4140 Palmitoyl-CoA(c) + 268 (2E)-Hexadecenoyl-CoA(c) + 550 Stearoyl-CoA(c) + 1209 Oleoyl-CoA(c) + 564 Arachidonyl-CoA(c) + 3283 Linoleoyl-CoA(c) => 10014 Acyl-CoA-Bile-PC-pool(c)
1286. r1286: Phosphatidate-Bile-PC-pool(c) + CoA(c) <=> Acyl-CoA-Bile-PC-pool(c) + 1-Acylglycerol-3P-Bile-PC-pool(c)
1287. r1287: Phosphatidate-Bile-PC-pool(c) + H2O(c) => Pi(c) + 1,2-Diacylglycerol-Bile-PC-pool(c)
1288. r1288: CDP-choline(c) + 1,2-Diacylglycerol-Bile-PC-pool(c) => Bile-PC-pool(c) + CMP(c)
1289. r1289: 7alpha,12alpha-Dihydroxycholest-4-en-3-one(c) <=> 7alpha,12alpha-Dihydroxycholest-4-en-3-one(r)
1290. r1290: FAD(c) + FADH2(m) <=> FAD(m) + FADH2(c)
1291. r1291: Propanoyl-CoA(c) <=> Propanoyl-CoA(m)
1292. r1292: Propanoyl-CoA(c) <=> Propanoyl-CoA(p)
1293. r1293: 8 Alanine(c) + 5 Cysteine(c) + 10 Glutamate(c) + 9 Phenylalanine(c) + 5 Glycine(c) + Histidine(c) + 4 Isoleucine(c) + 6 Leucine(c) + 3 Methionine(c) + 3 Proline(c) + 5 Glutamine(c) + 7 Serine(c) + 4 Threonine(c) + 11 Valine(c) + Tryptophan(c) + Tyrosine(c) + 420 ATP(c) + 420 H2O(c) + 7 Aspartate(c) + 12 Lysine(c) + 3 Asparagine(c) => Thioredoxin(c) + 105 AMP(c) + 105 PPi(c) + 315 ADP(c) + 315 Pi(c)
1294. r1294: 11 Alanine(c) + 3 Cysteine(c) + 6 Glutamate(c) + 6 Phenylalanine(c) + 10 Glycine(c) + 3 Histidine(c) + 9 Isoleucine(c) + 15 Leucine(c) + 4 Methionine(c) + 12 Proline(c) + 10 Glutamine(c) + 9 Arginine(c) + 8 Serine(c) + 12 Threonine(c) + 17 Valine(c) + 2 Tryptophan(c) + 2 Tyrosine(c) + 664 ATP(c) + 664 H2O(c) + 12 Aspartate(c) + 11 Lysine(c) + 4 Asparagine(c) => mitoThioredoxin(c) + 166 AMP(c) + 166 PPi(c) + 498 ADP(c) + 498 Pi(c)
1295. r1295: 7alpha-Hydroxycholest-4-en-3-one(c) <=> 7alpha-Hydroxycholest-4-en-3-one(r)
1296. r1296: Triphosphate(c) + H2O(c) <=> PPi(c) + Pi(c)
1297. r1297: gamma-Linolenate(s) => gamma-Linolenate(c)
1298. r1298: gamma-Linolenate(l) => gamma-Linolenate(r)
1299. r1299: gamma-Linolenate(l) <=> gamma-Linolenate(c)
1300. r1300: Oleate(s) => Oleate(c)
1301. r1301: Oleate(l) => Oleate(r)
1302. r1302: Oleate(l) <=> Oleate(c)
1303. r1303: Palmitolate(l) => Palmitolate(r)
1304. r1304: Palmitolate(l) <=> Palmitolate(c)
1305. r1305: 43 Palmitoyl-CoA(c) + 47 (2E)-Hexadecenoyl-CoA(c) + 19 Stearoyl-CoA(c) + 138 Oleoyl-CoA(c) + 738 Linoleoyl-CoA(c) => 985 Acyl-CoA-CL-pool(c)
1306. r1306: Acyl-CoA-CL-pool(c) => Acyl-CoA-CL-pool(m)
1307. r1307: Acyl-CoA-CL-pool(m) + sn-Glycerol-3P(m) => CoA(m) + 1-Acylglycerol-3P-CL-pool(m)
1308. r1308: Phosphatidate-CL-pool(m) + CoA(m) <=> Acyl-CoA-CL-pool(m) + 1-Acylglycerol-3P-CL-pool(m)
1309. r1309: Phosphatidate-CL-pool(m) + CTP(m) => CDP-diacylglycerol-CL-pool(m) + PPi(m)
1310. r1310: CDP-diacylglycerol-CL-pool(m) + sn-Glycerol-3P(m) => CMP(m) + PGP-CL-pool(m)
1311. r1311: PGP-CL-pool(m) + H2O(m) => PG-CL-pool(m) + Pi(m)
1312. r1312: 2 PG-CL-pool(m) => CL-pool(m) + Pi(m)
1313. r1313: Hexadecanoyl-ACP(c) + Malonyl-ACP(c) <=> 3-Oxostearoyl-ACP(c) + ACP(c) + CO2(c)
1314. r1314: 3-Oxostearoyl-ACP(c) + NADPH(c) <=> 3-Hydroxystearoyl-ACP(c) + NADP+(c)
1315. r1315: 3-Hydroxystearoyl-ACP(c) <=> (2E)-Octadecenoyl-ACP(c) + H2O(c)
1316. r1316: (2E)-Octadecenoyl-ACP(c) + NADPH(c) <=> Stearoyl-ACP(c) + NADP+(c)
1317. r1317: H2O(c) + Stearoyl-ACP(c) <=> ACP(c) + Stearate(c)
1318. r1318: Linoleoyl-CoA(c) <=> Linoleoyl-CoA(r)
1319. r1319: ATP(c) + H2O(c) <=> ADP(c) + Pi(c) + ATP-energy(c)
1320. r1320: ATP(m) + H2O(m) <=> ADP(m) + Pi(m) + ATP-energy(m)
1321. r1321: NADH(r) <=> NAD+(r) + NADH-redox-potential(r)
1322. r1322: NADH(c) <=> NAD+(c) + NADH-redox-potential(c)
1323. r1323: NADH(m) <=> NAD+(m) + NADH-redox-potential(m)
1324. r1324: NADH(p) <=> NAD+(p) + NADH-redox-potential(p)
1325. r1325: NADPH(r) <=> NADPH-redox-potential(r) + NADP+(r)
1326. r1326: NADPH(c) <=> NADPH-redox-potential(c) + NADP+(c)
1327. r1327: NADPH(m) <=> NADPH-redox-potential(m) + NADP+(m)
1328. r1328: NADPH(p) <=> NADPH-redox-potential(p) + NADP+(p)
1329. r1329: FADH2(c) <=> FAD(c) + FADH-redox-potential(c)
1330. r1330: H+(PG)(m) <=> H+(PG)(c) + Proton-gradient(m)
1331. r1331: H+(PG)(c) <=> H+(PG)(s) + Proton-gradient(c)
1332. r1332: PAPS(c) <=> PAP(c) + activated-sulphur(c)
1333. r1333: Albumin(c) + 304 ATP(c) + 304 H2O(c) => 64 Leucine(c) + 20 Glutamine(c) + 63 Alanine(c) + 27 Arginine(c) + 16 Histidine(c) + 9 Isoleucine(c) + 2 Tryptophan(c) + 43 Valine(c) + 304 ADP(c) + 304 Pi(c) + 62 Glutamate(c) + 35 Cysteine(c) + 13 Glycine(c) + 7 Methionine(c) + 35 Phenylalanine(c) + 24 Proline(c) + 28 Serine(c) + 29 Threonine(c) + 19 Tyrosine(c) + 17 Asparagine(c) + 36 Aspartate(c) + 60 Lysine(c)
1334. r1334: Albumin(l) + 304 ATP(l) + 304 H2O(l) => 64 Leucine(l) + 20 Glutamine(l) + 63 Alanine(l) + 27 Arginine(l) + 16 Histidine(l) + 9 Isoleucine(l) + 2 Tryptophan(l) + 43 Valine(l) + 304 ADP(l) + 304 Pi(l) + 62 Glutamate(l) + 35 Cysteine(l) + 13 Glycine(l) + 7 Methionine(l) + 35 Phenylalanine(l) + 24 Proline(l) + 28 Serine(l) + 29 Threonine(l) + 19 Tyrosine(l) + 17 Asparagine(l) + 36 Aspartate(l) + 60 Lysine(l)
1335. r1335: 211 ATP(c) + 211 H2O(c) + Antichymotrypsin(c) => 20 Isoleucine(c) + 59 Leucine(c) + 14 Methionine(c) + 34 Alanine(c) + 16 Arginine(c) + 9 Histidine(c) + 3 Tryptophan(c) + 24 Valine(c) + 211 ADP(c) + 211 Pi(c) + 17 Glutamine(c) + 29 Glutamate(c) + 3 Cysteine(c) + 16 Glycine(c) + 25 Phenylalanine(c) + 16 Proline(c) + 30 Serine(c) + 29 Threonine(c) + 9 Tyrosine(c) + 19 Asparagine(c) + 25 Aspartate(c) + 26 Lysine(c)
1336. r1336: 211 ATP(l) + 211 H2O(l) + Antichymotrypsin(l) => 20 Isoleucine(l) + 59 Leucine(l) + 14 Methionine(l) + 34 Alanine(l) + 16 Arginine(l) + 9 Histidine(l) + 3 Tryptophan(l) + 24 Valine(l) + 211 ADP(l) + 211 Pi(l) + 17 Glutamine(l) + 29 Glutamate(l) + 3 Cysteine(l) + 16 Glycine(l) + 25 Phenylalanine(l) + 16 Proline(l) + 30 Serine(l) + 29 Threonine(l) + 9 Tyrosine(l) + 19 Asparagine(l) + 25 Aspartate(l) + 26 Lysine(l)
1337. r1337: 209 ATP(c) + 209 H2O(c) + Antitrypsin(c) => 20 Isoleucine(c) + 51 Leucine(c) + 10 Methionine(c) + 26 Alanine(c) + 7 Arginine(c) + 13 Histidine(c) + 3 Tryptophan(c) + 27 Valine(c) + 209 ADP(c) + 209 Pi(c) + 18 Glutamine(c) + 32 Glutamate(c) + 3 Cysteine(c) + 24 Glycine(c) + 27 Phenylalanine(c) + 19 Proline(c) + 25 Serine(c) + 30 Threonine(c) + 6 Tyrosine(c) + 19 Asparagine(c) + 24 Aspartate(c) + 34 Lysine(c)
1338. r1338: 209 ATP(l) + 209 H2O(l) + Antitrypsin(l) => 20 Isoleucine(l) + 51 Leucine(l) + 10 Methionine(l) + 26 Alanine(l) + 7 Arginine(l) + 13 Histidine(l) + 3 Tryptophan(l) + 27 Valine(l) + 209 ADP(l) + 209 Pi(l) + 18 Glutamine(l) + 32 Glutamate(l) + 3 Cysteine(l) + 24 Glycine(l) + 27 Phenylalanine(l) + 19 Proline(l) + 25 Serine(l) + 30 Threonine(l) + 6 Tyrosine(l) + 19 Asparagine(l) + 24 Aspartate(l) + 34 Lysine(l)
1339. r1339: 133 ATP(c) + ApoA1(c) + 133 H2O(c) => 133 ADP(c) + 133 Pi(c) + 41 Leucine(c) + 4 Methionine(c) + 23 Alanine(c) + 17 Arginine(c) + 19 Glutamine(c) + 30 Glutamate(c) + 6 Histidine(c) + 5 Tryptophan(c) + 15 Valine(c) + 11 Glycine(c) + 8 Phenylalanine(c) + 10 Proline(c) + 16 Serine(c) + 12 Threonine(c) + 7 Tyrosine(c) + 5 Asparagine(c) + 16 Aspartate(c) + 22 Lysine(c)
1340. r1340: 133 ATP(l) + ApoA1(l) + 133 H2O(l) => 133 ADP(l) + 133 Pi(l) + 41 Leucine(l) + 4 Methionine(l) + 23 Alanine(l) + 17 Arginine(l) + 19 Glutamine(l) + 30 Glutamate(l) + 6 Histidine(l) + 5 Tryptophan(l) + 15 Valine(l) + 11 Glycine(l) + 8 Phenylalanine(l) + 10 Proline(l) + 16 Serine(l) + 12 Threonine(l) + 7 Tyrosine(l) + 5 Asparagine(l) + 16 Aspartate(l) + 22 Lysine(l)
1341. r1341: 2280 ATP(c) + 2280 H2O(c) + ApoB100(c) => 285 Isoleucine(c) + 533 Leucine(c) + 79 Methionine(c) + 275 Alanine(c) + 150 Arginine(c) + 115 Histidine(c) + 37 Tryptophan(c) + 252 Valine(c) + 2280 ADP(c) + 2280 Pi(c) + 230 Glutamine(c) + 298 Glutamate(c) + 25 Cysteine(c) + 207 Glycine(c) + 224 Phenylalanine(c) + 171 Proline(c) + 392 Serine(c) + 300 Threonine(c) + 151 Tyrosine(c) + 247 Asparagine(c) + 233 Aspartate(c) + 357 Lysine(c)
1342. r1342: 2280 ATP(l) + 2280 H2O(l) + ApoB100(l) => 285 Isoleucine(l) + 533 Leucine(l) + 79 Methionine(l) + 275 Alanine(l) + 150 Arginine(l) + 115 Histidine(l) + 37 Tryptophan(l) + 252 Valine(l) + 2280 ADP(l) + 2280 Pi(l) + 230 Glutamine(l) + 298 Glutamate(l) + 25 Cysteine(l) + 207 Glycine(l) + 224 Phenylalanine(l) + 171 Proline(l) + 392 Serine(l) + 300 Threonine(l) + 151 Tyrosine(l) + 247 Asparagine(l) + 233 Aspartate(l) + 357 Lysine(l)
1343. r1343: ApoC1(c) + 41 ATP(c) + 41 H2O(c) => 4 Isoleucine(c) + 12 Leucine(c) + 2 Methionine(c) + 5 Alanine(c) + 4 Arginine(c) + Tryptophan(c) + 7 Valine(c) + 41 ADP(c) + 41 Pi(c) + 3 Glutamine(c) + 8 Glutamate(c) + 3 Glycine(c) + 4 Phenylalanine(c) + 4 Proline(c) + 9 Serine(c) + 3 Threonine(c) + Asparagine(c) + 4 Aspartate(c) + 9 Lysine(c)
1344. r1344: 50 ATP(c) + 50 H2O(c) + ApoC2(c) => Isoleucine(c) + 15 Leucine(c) + 3 Methionine(c) + 7 Alanine(c) + 2 Arginine(c) + 8 Glutamine(c) + Tryptophan(c) + 7 Valine(c) + 50 ADP(c) + 50 Pi(c) + 8 Glutamate(c) + 5 Glycine(c) + 4 Phenylalanine(c) + 5 Proline(c) + 9 Serine(c) + 10 Threonine(c) + 5 Tyrosine(c) + Asparagine(c) + 4 Aspartate(c) + 6 Lysine(c)
1345. r1345: 49 ATP(c) + 49 H2O(c) + ApoC3(c) => 11 Leucine(c) + 3 Methionine(c) + 15 Alanine(c) + 4 Arginine(c) + Histidine(c) + 3 Tryptophan(c) + 9 Valine(c) + 49 ADP(c) + 49 Pi(c) + 6 Glutamine(c) + 5 Glutamate(c) + 3 Glycine(c) + 4 Phenylalanine(c) + 3 Proline(c) + 12 Serine(c) + 5 Threonine(c) + 2 Tyrosine(c) + 7 Aspartate(c) + 6 Lysine(c)
1346. r1346: ApoE(c) + 158 ATP(c) + 158 H2O(c) => 158 ADP(c) + 158 Pi(c) + 2 Isoleucine(c) + 41 Leucine(c) + 8 Methionine(c) + 39 Alanine(c) + 34 Arginine(c) + 32 Glutamine(c) + 40 Glutamate(c) + 2 Histidine(c) + 8 Tryptophan(c) + 24 Valine(c) + 2 Cysteine(c) + 18 Glycine(c) + 4 Phenylalanine(c) + 8 Proline(c) + 14 Serine(c) + 12 Threonine(c) + 4 Tyrosine(c) + Asparagine(c) + 11 Aspartate(c) + 13 Lysine(c)